Representative schematic of the main mechanisms of action of lithium (Li+), including its specific molecular targets and the pathways it affects [27, 28, 29, 30, 31]
Lithium Augmentation in Treatment‐Resistant Depression: A Qualitative Review of the Literature. Angela Acero‐González, et al. Pharmacotherapy. 2025 Sep 23;45(10). PMC12530009, F1

Representative schematic of the main mechanisms of action of lithium (Li+), including its specific molecular targets and the pathways it affects [27, 28, 29, 30, 31]. Lithium (Li+) exerts five principal mechanisms across distinct molecular pathways: (1) it inhibits GSK3, thereby disinhibiting the CREB pathway and potentiating Wnt/β‐catenin, which promotes expression of neuroprotective factors (BDNF, BCL‐2), while simultaneously suppressing pro‐inflammatory signals mediated by NFκB and STAT3, activating Nrf2 and modulating autophagy, stimulating the PI3K/Akt complex to further reinforce GSK3 inhibition, and activating the clock proteins CLOCK and REV‐ERBα to regulate circadian rhythms; (2) it regulates mTOR and AMPK—initially activating mTOR following GSK3 inhibition but, under metabolic stress, triggering AMPK to inhibit mTOR and thereby promote nuclear protein synthesis and selective endoplasmic reticulum autophagy; (3) it acts complementarily on NFκB by directly inhibiting this pro‐inflammatory complex; (4) it further enhances the CREB pathway and miRNA‐mediated regulatory mechanisms to boost transcription of neuroprotective factors; and (5) it blocks the IPPase and IMPase enzymes, reducing generation of IP3 and DAG, which diminishes PKC and MARCKS activation, retains PIP2 in the membrane, reduces Ca2+ release from the endoplasmic reticulum, and dampens synaptic neurotransmitter release—collectively contributing to decreased ER stress, protein misfolding, apoptosis, and inflammation. AC, adenylate cyclase; Akt, protein kinase B; AMPK, AMP‐activated protein kinase; BCL‐2, B‐cell lymphoma 2; BDNF, brain‐derived neurotrophic factor; Ca2+, calcium; cAMP, cyclic adenosine monophosphate; CHOP, C/EBP homologous protein; CLOCK, Circadian Locomotor Output Cycles Kaput; CREB, cAMP response element‐binding protein; DAG, diacylglycerol; eIF2α, eukaryotic initiation factor 2 alpha; ERS/UPR, endoplasmic reticulum stress/unfolded protein response; G, G protein–coupled receptor; GRP78, glucose‐regulated protein 78; GRP94, glucose‐regulated protein 94; GSK3, glycogen synthase kinase‐3; IFNγ, interferon gamma; IGF, insulin‐like growth factor; IL‐1β, interleukin‐1 beta; IMPase, inositol monophosphatase; IP, inositol monophosphate; IP₂, inositol 1,4‐bisphosphate; IP₃, inositol 1,4,5‐trisphosphate; IP₃R, inositol 1,4,5‐trisphosphate receptor; IPPase, inositol polyphosphate phosphatase; IRE1, inositol‐requiring enzyme 1; Li+, lithium ion; MARCKS, myristoylated alanine‐rich C‐kinase substrate; MI, myo‐inositol; miRNAs, microRNAs; mTOR, mechanistic target of rapamycin; NFκB, nuclear factor kappa B; Nrf2, nuclear factor erythroid 2‐related factor 2; PI3K, phosphatidylinositol 3‐kinase; PIP₂, phosphatidylinositol 4,5‐bisphosphate; PIP₃, phosphatidylinositol 3,4,5‐trisphosphate; PKC, protein kinase C; PLC, phospholipase C; REV‐ERBα, nuclear receptor subfamily 1 group D member 1; ROS, reactive oxygen species; STAT3, signal transducer and activator of transcription 3; TCF/LEF, T‐cell factor/lymphoid enhancer factor; TLR4, Toll‐like receptor 4; TNF‐α, tumor necrosis factor alpha; VEGF, vascular endothelial growth factor; Wnt/β‐cat, Wnt/β‐catenin pathway; XBP1, X‐box binding protein 1

Possible Homo sapiens genes, matched automatically to the figure's text: MARCKS, MTOR, XBP1, CLOCK
